Organism: Chlamydia trachomatis serovar L2b (strain UCH-1/proctitis)

Sub-pathway: phosphatidylethanolamine from CDP-diacylglycerol
Step 2 of 2: Phosphatidylserine decarboxylase proenzyme, gene psd (CTLon_0068), UniProt B0BAF4, EC 4.1.1.65
  a 1,2-diacyl-sn-glycero-3-phospho-L-serine + H(+) = a 1,2-diacyl-sn-glycero-3-phosphoethanolamine + CO2 [RHEA:20828]
  Cofactors: pyruvate
  Location: Cell membrane; Peripheral membrane protein
  Function: Catalyzes the formation of phosphatidylethanolamine (PtdEtn) from phosphatidylserine (PtdSer).
  Evidence for the pathway: by sequence model

Pathway: phosphatidylethanolamine biosynthesis (phospholipid metabolism) in Chlamydia trachomatis serovar L2b (strain UCH-1/proctitis).
